Curated chemical-gene interactions, Comparative Toxicogenomics Database
Organism: Bos taurus

Interactions in context:
- AGT protein modified form promotes the reaction [the compound binds to RHOA protein] (PMID 21289285)
- the compound affects the reaction [Histamine binds to and results in increased activity of HRH1 protein] (PMID 12669185)
- the compound affects the reaction [histaprodifen binds to and results in increased activity of HRH1 protein] (PMID 12669185)
- the compound affects the reaction [methylhistaprodifen binds to and results in increased activity of HRH1 protein] (PMID 12669185)
- the compound analog inhibits the reaction [Histamine binds to HRH1 protein] (PMID 3728201)
- the compound inhibits the reaction [Histamine binds to HRH1 protein] (PMID 3728201)
- Magnesium inhibits the reaction [the compound inhibits the reaction [Histamine binds to HRH1 protein]] (PMID 3728201)

Compound: Guanosine Triphosphate (MeSH D006160)
